A KEGG module

Required orthologs, block by block:
1) complex of origin recognition complex subunit 1 (ORC1, K02603) + origin recognition complex subunit 2 (ORC2, K02604) + origin recognition complex subunit 3 (ORC3, K02605) + origin recognition complex subunit 4 (ORC4, K02606) + origin recognition complex subunit 5 (ORC5, K02607) + origin recognition complex subunit 6 (ORC6, K02608) Genes: human ORC1, ORC2, ORC3, ORC4, ORC5, ORC6; budding yeast ORC1, ORC2, ORC3, ORC4, ORC5, ORC6; Arabidopsis ORC1B, ORC1A, ORC2, ORC3, ORC4, ORC5, ORC6.

Logical definition:
K02603+K02604+K02605+K02606+K02607+K02608

Name of this module: Origin recognition complex
KEGG module M00284
Type: Structural complex
This entry has been withdrawn from the current release.
